rrsB-gltT-rrlB-rrfB
Escherichia coli K-12 MG1655, RegulonDB 14.5

Location: 4166659-4171756, forward strand
Promoter sequences: the transcription start is the capital letter

Genes in order:
1. rrsB (b3968): 16S ribosomal RNA
2. gltT (b3969): tRNA-Glu(UUC)
3. rrlB (b3970): 23S ribosomal RNA
4. rrfB (b3971): 5S ribosomal RNA

Transcription units:
- rrsB, gltT, rrlB, rrfB, from promoter rrsBp1 (sigma70), start -292 from rrsB, sequence cagaaaattattttaaatttcctcttgtcaggccggaataactccctataatgcgccaccActgacacggaacaacggcaa; activated by NhaR-Na+, Fis; repressed by ppGpp, DksA, DksA-ppGpp, Lrp-L-leucine, H-NS; ends at a mapped terminator. Weak evidence, PMID 12504278, 14526030, 15568992, 15686546, 24411237, 15590778, 2434021, 8531889, 7517053, 32840734, 35552441, 30720429.
- rrlB, rrfB, from promoter rrlBp; ends at a mapped terminator. Weak evidence.
- rrsB, gltT, rrlB, rrfB, from promoter rrsBp2 (sigma70), start -175 from rrsB, sequence ccggcagagaaagcaaaaataaatgcttgactctgtagcgggaaggcgtattatgcacacCccgcgccgctgagaaaaagc; activated by NhaR-Na+; ends at a mapped terminator. Unrated evidence, PMID 12504278, 14526030, 15568992, 15686546, 15590778, 2434021, 8531889, 7517053, 32840734, 35552441.
- rrsB, gltT, rrlB, rrfB, from promoter rrsBp (sigma32), start -292 from rrsB, sequence cagaaaattattttaaatttcctcttgtcaggccggaataactccctataatgcgccaccActgacacggaacaacggcaa; activated by Fis; repressed by Lrp-L-leucine, DksA-ppGpp, DksA, ppGpp, H-NS; ends at a mapped terminator. Weak evidence, PMID 12504278, 14526030, 15568992, 15686546, 24411237, 15590778, 2434021, 8531889, 7517053, 32840734, 35552441, 30720429.
